MNXR99179: Fatty-acid--CoA ligase

Reaction: (6Z,9Z,12Z,15Z)-octadecatetraenoyl-CoA + diphosphate + AMP = ATP + (6Z,9Z,12Z,15Z)-octadecatetraenoate + CoA
Mass and charge balanced.
Compounds:
- (6Z,9Z,12Z,15Z)-octadecatetraenoyl-CoA (MNXM1103967; chebi:71489), C39H58N7O17P3S, charge -4, SMILES CC/C=C\C/C=C\C/C=C\C/C=C\CCCCC(=O)SCCNC(=O)CCNC(=O)[C@H](O)C(C)(C)COP(=O)([O-])OP(=O)([O-])OC[C@H]1O[C@@H](N2C=NC3=C2N=CN=C3N)[C@H](O)[C@@H]1OP(=O)([O-])[O-]
- diphosphate (MNXM11; chebi:33019), HO7P2, charge -3, SMILES [H]OP(=O)([O-])OP(=O)([O-])[O-]
- AMP (MNXM728294; chebi:456215), C10H12N5O7P, charge -2, SMILES NC1=NC=NC2=C1N=CN2[C@@H]1O[C@H](COP(=O)([O-])[O-])[C@@H](O)[C@H]1O
- ATP (MNXM3; chebi:30616), C10H12N5O13P3, charge -4, SMILES NC1=NC=NC2=C1N=CN2[C@@H]1O[C@H](COP(=O)([O-])OP(=O)([O-])OP(=O)([O-])[O-])[C@@H](O)[C@H]1O
- (6Z,9Z,12Z,15Z)-octadecatetraenoate (MNXM5608; chebi:77222), C18H27O2, charge -1, SMILES CC/C=C\C/C=C\C/C=C\C/C=C\CCCCC(=O)[O-]
- CoA (MNXM727276; chebi:57287), C21H32N7O16P3S, charge -4, SMILES CC(C)(COP(=O)([O-])OP(=O)([O-])OC[C@H]1O[C@@H](N2C=NC3=C2N=CN=C3N)[C@H](O)[C@@H]1OP(=O)([O-])[O-])[C@@H](O)C(=O)NCCC(=O)NCCS

The same reaction in each source database:
- BiGG FACOAL184 (Fatty-acid--CoA ligase): AMP C10H12N5O7P + Diphosphate + Stearidonyl coenzyme A = ATP C10H12N5O13P3 + Coenzyme A + Stearidonic acid C18:4, n-3
- BiGG HMR_2982 (Long-Chain-Fatty-Acid Coenzyme A Ligase): AMP C10H12N5O7P + Diphosphate + Stearidonyl coenzyme A = Coenzyme A + ATP C10H12N5O13P3 + Stearidonic acid C18:4, n-3
- VMH FACOAL184: ATP + Coenzyme A + stearidonic acid C18:4, n-3 => AMP + Diphosphate + stearidonyl coenzyme A
- VMH HMR_2982: ATP + Coenzyme A + stearidonic acid C18:4, n-3 => AMP + Diphosphate + stearidonyl coenzyme A
